Butanoyl-CoA + Acceptor = Crotonoyl-CoA + Reduced acceptor ( Butanoate metabolism )
Source: INOH, through Pathway Commons. Organism: Homo sapiens.
Genes (1): ACADS
Small molecules (4): Crotonoyl-CoA; acceptor; butyryl-CoA; hydrogen donor
These relations were computed from reaction records, so a cited paper may support only one of the underlying steps. Where INOH names a whole class, such as kinases, every member is listed, tested or not.

Relations between its molecules:
- Each of Crotonoyl-CoA, acceptor, butyryl-CoA, hydrogen donor is consumed under control of ACADS.
- Crotonoyl-CoA is used to produce acceptor, butyryl-CoA.
- acceptor is used to produce Crotonoyl-CoA; hydrogen donor [PMID 423207, 1976062, 8301571, 14004224, 14257634, 15734728].
- butyryl-CoA is used to produce Crotonoyl-CoA, hydrogen donor.
- hydrogen donor is used to produce acceptor [PMID 3107223, 3931955, 6406469, 9378846, 10027795, 11050152 and 4 more]; butyryl-CoA.
- ACADS controls production of Crotonoyl-CoA, acceptor, butyryl-CoA, hydrogen donor.
- Crotonoyl-CoA reacts with hydrogen donor.
- acceptor reacts with butyryl-CoA.